MNXR166188: polyribonucleotide nucleotidyltransferase

Reaction: RNA(n) + a ribonucleoside 5'-diphosphate = RNA(n+1) + phosphate
Not balanced or not checked.
EC numbers: 2.7.7.8 (polyribonucleotide nucleotidyltransferase)

The same reaction in each source database:
- Rhea 22096: RNA(n+1) + phosphate = RNA(n) + a ribonucleoside 5'-diphosphate
